RHEA:21876: (S)-usnate reductase

Enzyme classification: EC 1.1.1.199, (S)-usnate reductase
Equation: (6R)-2-acetyl-6-(3-acetyl-2,4,6-trihydroxy-5-methylphenyl)-3-hydroxy-6-methylcyclohexa-2,4-dien-1-one + NAD(+) = (S)-usnate + NADH + 2 H(+)
Left side:
- (6R)-2-acetyl-6-(3-acetyl-2,4,6-trihydroxy-5-methylphenyl)-3-hydroxy-6-methylcyclohexa-2,4-dien-1-one [(4R)-2-acetyl-4-(3-acetyl-2,4,6-trihydroxy-5-methylphenyl)-4-methyl-3-oxocyclohexa-1,5-dien-1-olate]: CHEBI:58781; formula C18H17O7, charge -1; SMILES CC(=O)C1=C([O-])C=C[C@](C)(c2c(O)c(C)c(O)c(C(C)=O)c2O)C1=O
- NAD(+) [NAD(1−)]: CHEBI:57540; formula C21H26N7O14P2, charge -1; SMILES NC(=O)c1ccc[n+]([C@@H]2O[C@H](COP(=O)([O-])OP(=O)([O-])OC[C@H]3O[C@@H](n4cnc5c(N)ncnc54)[C@H](O)[C@@H]3O)[C@@H](O)[C@H]2O)c1
Right side:
- (S)-usnate [(−)-usnic acid(2−)]: CHEBI:57266; formula C18H14O7, charge -2; SMILES CC(=O)C1=C([O-])C=C2Oc3c(C(C)=O)c(O)c(C)c([O-])c3[C@]2(C)C1=O
- NADH [NADH(2−)]: CHEBI:57945; formula C21H27N7O14P2, charge -2; SMILES NC(=O)C1=CN([C@@H]2O[C@H](COP(=O)([O-])OP(=O)([O-])OC[C@H]3O[C@@H](n4cnc5c(N)ncnc54)[C@H](O)[C@@H]3O)[C@@H](O)[C@H]2O)C=CC1
- 2 x H(+) [hydron]: CHEBI:15378; formula H, charge 1; SMILES [H+]
Reaction SMILES (left to right): CC(=O)C1=C([O-])C=C[C@](C)(C2=C(O)C(C(C)=O)=C(O)C(C)=C2O)C1=O.NC(=O)C1=CC=C[N+]([C@@H]2O[C@H](COP(=O)([O-])OP(=O)([O-])OC[C@H]3O[C@@H](N4C=NC5=C4N=CN=C5N)[C@H](O)[C@@H]3O)[C@@H](O)[C@H]2O)=C1>>CC(=O)C1=C([O-])C=C2OC3=C(C(C)=O)C(O)=C(C)C([O-])=C3[C@]2(C)C1=O.NC(=O)C1=CN([C@@H]2O[C@H](COP(=O)([O-])OP(=O)([O-])OC[C@H]3O[C@@H](N4C=NC5=C4N=CN=C5N)[C@H](O)[C@@H]3O)[C@@H](O)[C@H]2O)C=CC1.[H+].[H+]
Status: approved, chemically balanced.
Gene Ontology function: GO:0046998 (S)-usnate reductase activity
Cross-references: MetaCyc 1.1.1.199-RXN; KEGG R07345
Comment: Published in: Estevez, M.P., Legaz, E., Olmeda, L., Perez, F.J. and Vincente, C. Purification and properties of a new enzyme from Evernia prunastri, which reduces L-usnic acid. Z. Naturforsch. C: Biosci. 36 (1981) 35–39.
